EC 2.7.4.22: UMP kinase (part 1 of 2)

Reaction catalysed:
- UMP + ATP = UDP + ADP
Other names: UMPK; UMP-kinase; uridine monophosphate kinase; uridylate kinase
Comments:
- Strictly specific for UMP as substrate and is used by prokaryotes in the de novo synthesis of pyrimidines, in contrast to eukaryotes, which use the dual-specificity enzyme EC 2.7.4.14 for the same purpose.
- Subject of feedback regulation, being inhibited by UTP and activated by GTP.
Class: Transferases (EC 2.-.-.-) > Transferring phosphorus-containing groups (EC 2.7.-.-) > Phosphotransferases with a phosphate group as acceptor (EC 2.7.4.-)
Rhea reactions: UMP + ATP = UDP + ADP (RHEA:24400)
Pathways recorded on its proteins:
- Pyrimidine metabolism; CTP biosynthesis via de novo pathway; UDP from UMP (UMPK route) (554)

Swiss-Prot proteins (554 in 554 organisms):
- Acetivibrio thermocellus (strain ATCC 27405 / DSM 1237 / JCM 9322 / NBRC 103400 / NCIMB 10682 / NRRL B-4536 / VPI 7372) (Clostridium thermocellum): pyrH (A3DE57)
- Acidiphilium cryptum (strain JF-5): pyrH (A5G1L2)
- Acidothermus cellulolyticus (strain ATCC 43068 / DSM 8971 / 11B): pyrH (A0LV52)
- Acidovorax sp. (strain JS42): pyrH (A1W916)
- Acinetobacter baumannii (strain ATCC 17978 / DSM 105126 / CIP 53.77 / LMG 1025 / NCDC KC755 / 5377): pyrH (A3M658)
- Acinetobacter baylyi (strain ATCC 33305 / BD413 / ADP1): pyrH (Q6FCH3)
- Actinobacillus pleuropneumoniae serotype 5b (strain L20): pyrH (A3MZT5)
- Actinobacillus succinogenes (strain ATCC 55618 / DSM 22257 / CCUG 43843 / 130Z): pyrH (A6VM31)
- Aeromonas hydrophila subsp. hydrophila (strain ATCC 7966 / DSM 30187 / BCRC 13018 / CCUG 14551 / JCM 1027 / KCTC 2358 / NCIMB 9240 / NCTC 8049): pyrH (A0KHG5)
- Aeromonas salmonicida (strain A449): pyrH (A4SQI0)
- Aeropyrum pernix (strain ATCC 700893 / DSM 11879 / JCM 9820 / NBRC 100138 / K1): pyrH (Q9YF40)
- Agrobacterium fabrum (strain C58 / ATCC 33970) (Agrobacterium tumefaciens (strain C58)): pyrH (Q8UFM1)
- Albidiferax ferrireducens (strain ATCC BAA-621 / DSM 15236 / T118) (Rhodoferax ferrireducens): pyrH (Q21WY7)
- Alcanivorax borkumensis (strain ATCC 700651 / DSM 11573 / NCIMB 13689 / SK2): pyrH (Q0VQF5)
- Aliarcobacter butzleri (strain RM4018) (Arcobacter butzleri): pyrH (A8ESI8)
- Aliivibrio fischeri (strain ATCC 700601 / ES114) (Vibrio fischeri): pyrH (Q5E3E1)
- Alkalilimnicola ehrlichii (strain ATCC BAA-1101 / DSM 17681 / MLHE-1): pyrH (Q0A7I2)
- Alkaliphilus metalliredigens (strain QYMF): pyrH (A6TRM1)
- Alkaliphilus oremlandii (strain OhILAs) (Clostridium oremlandii (strain OhILAs)): pyrH (A8MHH1)
- Anaeromyxobacter dehalogenans (strain 2CP-C): pyrH (Q2IMM2)
- Anaeromyxobacter sp. (strain Fw109-5): pyrH (A7H724)
- Anaplasma marginale (strain St. Maries): pyrH (Q5PBQ6)
- Anaplasma phagocytophilum (strain HZ): pyrH (Q2GLL2)
- Aquifex aeolicus (strain VF5): pyrH (O66929)
- Arabidopsis thaliana (Mouse-ear cress): PUMPKIN (Q9LSA9)
- Archaeoglobus fulgidus (strain ATCC 49558 / DSM 4304 / JCM 9628 / NBRC 100126 / VC-16): pyrH (O28237)
- Aromatoleum aromaticum (strain DSM 19018 / LMG 30748 / EbN1) (Azoarcus sp. (strain EbN1)): pyrH (Q5NZH3)
- Arthrobacter sp. (strain FB24): pyrH (A0JUP3)
- Aster yellows witches'-broom phytoplasma (strain AYWB): pyrH (Q2NIS4)
- Azoarcus olearius: pyrH (A1K6R9)
- Azorhizobium caulinodans (strain ATCC 43989 / DSM 5975 / JCM 20966 / LMG 6465 / NBRC 14845 / NCIMB 13405 / ORS 571): pyrH (A8I467)
- Bacillus anthracis: pyrH (Q81WL0)
- Bacillus cereus (strain ATCC 14579 / DSM 31 / CCUG 7414 / JCM 2152 / NBRC 15305 / NCIMB 9373 / NCTC 2599 / NRRL B-3711): pyrH (Q819Y0)
- Bacillus licheniformis (strain ATCC 14580 / DSM 13 / JCM 2505 / CCUG 7422 / NBRC 12200 / NCIMB 9375 / NCTC 10341 / NRRL NRS-1264 / Gibson 46): pyrH (Q65JJ7)
- Bacillus subtilis (strain 168): pyrH (O31749)
- Bacillus velezensis (strain DSM 23117 / BGSC 10A6 / LMG 26770 / FZB42) (Bacillus amyloliquefaciens subsp. plantarum): pyrH (A7Z4S2)
- Bacteroides fragilis (strain ATCC 25285 / DSM 2151 / CCUG 4856 / JCM 11019 / LMG 10263 / NCTC 9343 / Onslow / VPI 2553 / EN-2): pyrH (Q5LHK5)
- Bacteroides fragilis (strain YCH46): pyrH (Q64YI2)
- Bacteroides thetaiotaomicron (strain ATCC 29148 / DSM 2079 / JCM 5827 / CCUG 10774 / NCTC 10582 / VPI-5482 / E50): pyrH (Q8A5J7)
- Bartonella bacilliformis (strain ATCC 35685 / KC583 / Herrer 020/F12,63): pyrH (Q8RT65)
- Bartonella henselae (strain ATCC 49882 / DSM 28221 / CCUG 30454 / Houston 1) (Rochalimaea henselae): pyrH (Q6G5C7)
- Bartonella quintana (strain Toulouse) (Rochalimaea quintana): pyrH (Q6FZN2)
- Baumannia cicadellinicola subsp. Homalodisca coagulata: pyrH (Q1LSV5)
- Bdellovibrio bacteriovorus (strain ATCC 15356 / DSM 50701 / NCIMB 9529 / HD100): pyrH (Q6MGY5)
- Bifidobacterium adolescentis (strain ATCC 15703 / DSM 20083 / NCTC 11814 / E194a): pyrH (A1A1I1)
- Bifidobacterium longum (strain NCC 2705): pyrH (Q8G484)
- Blochmanniella floridana: pyrH (Q7VRE4)
- Blochmanniella pennsylvanica (strain BPEN): pyrH (Q493D0)
- Bordetella avium (strain 197N): pyrH (Q2L160)
- Bordetella bronchiseptica (strain ATCC BAA-588 / NCTC 13252 / RB50) (Alcaligenes bronchisepticus): pyrH (Q7WJ92)
- Bordetella parapertussis (strain 12822 / ATCC BAA-587 / NCTC 13253): pyrH (Q7WA58)
- Bordetella pertussis (strain Tohama I / ATCC BAA-589 / NCTC 13251): pyrH (Q7VYC8)
- Bradyrhizobium diazoefficiens (strain JCM 10833 / BCRC 13528 / IAM 13628 / NBRC 14792 / USDA 110): pyrH (Q89KP5)
- Bradyrhizobium sp. (strain BTAi1 / ATCC BAA-1182): pyrH (A5EK53)
- Bradyrhizobium sp. (strain ORS 278): pyrH (A4YVG4)
- Brucella abortus biovar 1 (strain 9-941): pyrH (Q57CX9)
- Brucella anthropi (strain ATCC 49188 / DSM 6882 / CCUG 24695 / JCM 21032 / LMG 3331 / NBRC 15819 / NCTC 12168 / Alc 37) (Ochrobactrum anthropi): pyrH (A6X0J3)
- Brucella melitensis biotype 1 (strain ATCC 23456 / CCUG 17765 / NCTC 10094 / 16M): pyrH (Q8YHH4)
- Brucella suis biovar 1 (strain 1330): pyrH (Q8G0D7)
- Buchnera aphidicola subsp. Acyrthosiphon pisum (strain APS) (Acyrthosiphon pisum symbiotic bacterium): pyrH (P57327)
- Buchnera aphidicola subsp. Baizongia pistaciae (strain Bp): pyrH (P59578)
- Buchnera aphidicola subsp. Cinara cedri (strain Cc): pyrH (Q057S9)
- Buchnera aphidicola subsp. Schizaphis graminum (strain Sg): pyrH (P59002)
- Burkholderia ambifaria (strain ATCC BAA-244 / DSM 16087 / CCUG 44356 / LMG 19182 / AMMD) (Burkholderia cepacia (strain AMMD)): pyrH (Q0BE17)
- Burkholderia cenocepacia (strain HI2424): pyrH (A0K8E1)
- Burkholderia lata (strain ATCC 17760 / DSM 23089 / LMG 22485 / NCIMB 9086 / R18194 / 383): pyrH (Q39F45)
- Burkholderia mallei (strain ATCC 23344): pyrH (Q62JC6)
- Burkholderia mallei (strain NCTC 10229): pyrH (A2SB74)
- Burkholderia mallei (strain NCTC 10247): pyrH (A3MKU1)
- Burkholderia mallei (strain SAVP1): pyrH (A1V567)
- Burkholderia orbicola (strain AU 1054): pyrH (Q1BHI0)
- Burkholderia pseudomallei (strain 1106a): pyrH (A3NWM9)
- Burkholderia pseudomallei (strain 1710b): pyrH (Q3JR30)
- Burkholderia pseudomallei (strain 668): pyrH (A3NAU6)
- Burkholderia pseudomallei (strain K96243): pyrH (Q63T14)
- Burkholderia thailandensis (strain ATCC 700388 / DSM 13276 / CCUG 48851 / CIP 106301 / E264): pyrH (Q2SWZ6)
- Burkholderia vietnamiensis (strain G4 / LMG 22486) (Burkholderia cepacia (strain R1808)): pyrH (A4JF73)
- Caldanaerobacter subterraneus subsp. tengcongensis (strain DSM 15242 / JCM 11007 / NBRC 100824 / MB4) (Thermoanaerobacter tengcongensis): pyrH (Q8RA23)
- Caldicellulosiruptor saccharolyticus (strain ATCC 43494 / DSM 8903 / Tp8T 6331): pyrH (A4XM00)
- Campylobacter concisus (strain 13826): pyrH (A7ZEY4)
- Campylobacter curvus (strain 525.92): pyrH (A7GXE5)
- Campylobacter fetus subsp. fetus (strain 82-40): pyrH (A0RQ89)
- Campylobacter hominis (strain ATCC BAA-381 / DSM 21671 / CCUG 45161 / LMG 19568 / NCTC 13146 / CH001A): pyrH (A7I2U3)
- Campylobacter jejuni (strain RM1221): pyrH (Q5HTI9)
- Campylobacter jejuni subsp. doylei (strain ATCC BAA-1458 / RM4099 / 269.97): pyrH (A7H2A6)
- Campylobacter jejuni subsp. jejuni serotype O:2 (strain ATCC 700819 / NCTC 11168): pyrH (Q9PN24)
- Campylobacter jejuni subsp. jejuni serotype O:23/36 (strain 81-176): pyrH (A1W0Q9)
- Campylobacter jejuni subsp. jejuni serotype O:6 (strain 81116 / NCTC 11828): pyrH (A8FMY0)
- Carboxydothermus hydrogenoformans (strain ATCC BAA-161 / DSM 6008 / Z-2901): pyrH (Q3AB79)
- Caulobacter vibrioides (strain ATCC 19089 / CIP 103742 / CB 15) (Caulobacter crescentus): pyrH (Q9A705)
- Cenarchaeum symbiosum (strain A): pyrH (A0RXT6)
- Cereibacter sphaeroides (strain ATCC 17023 / DSM 158 / JCM 6121 / CCUG 31486 / LMG 2827 / NBRC 12203 / NCIMB 8253 / ATH 2.4.1.) (Rhodobacter sphaeroides): pyrH (Q3J2X5)
- Cereibacter sphaeroides (strain ATCC 17025 / ATH 2.4.3) (Rhodobacter sphaeroides): pyrH (A4WUH9)
- Cereibacter sphaeroides (strain ATCC 17029 / ATH 2.4.9) (Rhodobacter sphaeroides): pyrH (A3PJF6)
- Chelativorans sp. (strain BNC1): pyrH (Q11IJ6)
- Chlamydia abortus (strain DSM 27085 / S26/3) (Chlamydophila abortus): pyrH (Q5L765)
- Chlamydia caviae (strain ATCC VR-813 / DSM 19441 / 03DC25 / GPIC) (Chlamydophila caviae): pyrH (Q824U5)
- Chlamydia felis (strain Fe/C-56) (Chlamydophila felis): pyrH (Q252Q5)
- Chlamydia muridarum (strain MoPn / Nigg): pyrH (P71147)
- Chlamydia pneumoniae (Chlamydophila pneumoniae): pyrH (Q9Z7K7)
- Chlamydia trachomatis serovar A (strain ATCC VR-571B / DSM 19440 / HAR-13): pyrH (Q3KL16)
- Chlamydia trachomatis serovar D (strain ATCC VR-885 / DSM 19411 / UW-3/Cx): pyrH (O84685)
- Chlorobaculum tepidum (strain ATCC 49652 / DSM 12025 / NBRC 103806 / TLS) (Chlorobium tepidum): pyrH (P59003)
- Chlorobium chlorochromatii (strain CaD3): pyrH (Q3AQ27)
- Chlorobium luteolum (strain DSM 273 / BCRC 81028 / 2530) (Pelodictyon luteolum): pyrH (Q3B5T8)
- Chlorobium phaeobacteroides (strain DSM 266 / SMG 266 / 2430): pyrH (A1BHZ3)
- Christiangramia forsetii (strain DSM 17595 / CGMCC 1.15422 / KT0803) (Gramella forsetii): pyrH (A0LXJ4)
- Chromobacterium violaceum (strain ATCC 12472 / DSM 30191 / JCM 1249 / CCUG 213 / NBRC 12614 / NCIMB 9131 / NCTC 9757 / MK): pyrH (Q7NVZ2)
- Chromohalobacter israelensis (strain ATCC BAA-138 / DSM 3043 / CIP 106854 / NCIMB 13768 / 1H11) (Chromohalobacter salexigens): pyrH (Q1R031)
- Citrobacter koseri (strain ATCC BAA-895 / CDC 4225-83 / SGSC4696): pyrH (A8ALB8)
- Clavibacter michiganensis subsp. michiganensis (strain NCPPB 382): pyrH (A5CQS6)
- Clostridioides difficile (strain 630) (Peptoclostridium difficile): pyrH (Q185S7)
- Clostridium acetobutylicum (strain ATCC 824 / DSM 792 / JCM 1419 / IAM 19013 / LMG 5710 / NBRC 13948 / NRRL B-527 / VKM B-1787 / 2291 / W): pyrH (Q97I64)
- Clostridium botulinum (strain ATCC 19397 / Type A): pyrH (A7FPZ6)
- Clostridium botulinum (strain Hall / ATCC 3502 / NCTC 13319 / Type A): pyrH (A5I4L0)
- Clostridium botulinum (strain Langeland / NCTC 10281 / Type F): pyrH (A7GG21)
- Clostridium novyi (strain NT): pyrH (A0Q0R8)
- Clostridium perfringens (strain 13 / Type A): pyrH (Q8XJQ8)
- Clostridium perfringens (strain ATCC 13124 / DSM 756 / JCM 1290 / NCIMB 6125 / NCTC 8237 / Type A): pyrH (Q0TPQ5)
- Clostridium perfringens (strain SM101 / Type A): pyrH (Q0SSC2)
- Clostridium tetani (strain Massachusetts / E88): pyrH (Q895L0)
- Colwellia psychrerythraea (strain 34H / ATCC BAA-681) (Vibrio psychroerythus): pyrH (Q485G8)
- Corynebacterium diphtheriae (strain ATCC 700971 / NCTC 13129 / Biotype gravis): pyrH (Q6NGK6)
- Corynebacterium efficiens (strain DSM 44549 / YS-314 / AJ 12310 / JCM 11189 / NBRC 100395): pyrH (Q8FP74)
- Corynebacterium glutamicum (strain ATCC 13032 / DSM 20300 / JCM 1318 / BCRC 11384 / CCUG 27702 / LMG 3730 / NBRC 12168 / NCIMB 10025 / NRRL B-2784 / 534): pyrH (P59004)
- Corynebacterium glutamicum (strain R): pyrH (A4QF30)
- Corynebacterium jeikeium (strain K411): pyrH (Q4JV20)
- Coxiella burnetii (strain RSA 493 / Nine Mile phase I): pyrH (Q83BV3)
- Cronobacter sakazakii (strain ATCC BAA-894) (Enterobacter sakazakii): pyrH (A7MGT0)
- Cupriavidus metallidurans (strain ATCC 43123 / DSM 2839 / NBRC 102507 / CH34) (Ralstonia metallidurans): pyrH (Q1LNF6)
- Cupriavidus necator (strain ATCC 17699 / DSM 428 / KCTC 22496 / NCIMB 10442 / H16 / Stanier 337) (Ralstonia eutropha): pyrH (Q0KA18)
- Cupriavidus pinatubonensis (strain JMP 134 / LMG 1197) (Cupriavidus necator (strain JMP 134)): pyrH (Q470D9)
- Cutibacterium acnes (strain DSM 16379 / KPA171202) (Propionibacterium acnes): pyrH (Q6A7J9)
- Cytophaga hutchinsonii (strain ATCC 33406 / DSM 1761 / CIP 103989 / NBRC 15051 / NCIMB 9469 / D465): pyrH (Q11XK2)
- Dechloromonas aromatica (strain RCB): pyrH (Q47F90)
- Dehalococcoides mccartyi (strain ATCC BAA-2266 / KCTC 15142 / 195) (Dehalococcoides ethenogenes (strain 195)): pyrH (Q3Z9H8)
- Dehalococcoides mccartyi (strain CBDB1): pyrH (Q3ZZC3)
- Deinococcus geothermalis (strain DSM 11300 / CIP 105573 / AG-3a): pyrH (Q1IZI8)
- Deinococcus radiodurans (strain ATCC 13939 / DSM 20539 / JCM 16871 / CCUG 27074 / LMG 4051 / NBRC 15346 / NCIMB 9279 / VKM B-1422 / R1): pyrH (Q9RU81)
- Desulfitobacterium hafniense (strain Y51): pyrH (Q24UF9)
- Desulforamulus reducens (strain ATCC BAA-1160 / DSM 100696 / MI-1) (Desulfotomaculum reducens): pyrH (A4J5Z1)
- Desulfotalea psychrophila (strain LSv54 / DSM 12343): pyrH (Q6AP39)
- Dichelobacter nodosus (strain VCS1703A): pyrH (A5EV27)
- Ectopseudomonas mendocina (strain ymp) (Pseudomonas mendocina): pyrH (A4XWT9)
- Ehrlichia canis (strain Jake): pyrH (Q3YR64)
- Ehrlichia chaffeensis (strain ATCC CRL-10679 / Arkansas): pyrH (Q2GHJ6)
- Ehrlichia ruminantium (strain Gardel): pyrH (Q5FG65)
- Ehrlichia ruminantium (strain Welgevonden): pyrH (Q5HAF8)
- Ehrlichia sennetsu (strain ATCC VR-367 / Miyayama) (Neorickettsia sennetsu): pyrH (Q2GCI6)
- Enterobacter sp. (strain 638): pyrH (A4W6R6)
- Enterococcus faecalis (strain ATCC 700802 / V583): pyrH (Q831V1)
- Erythrobacter litoralis (strain HTCC2594): pyrH (Q2NBU2)
- Escherichia coli (strain K12): pyrH (P0A7E9)
- Escherichia coli (strain UTI89 / UPEC): pyrH (Q1RG18)
- Escherichia coli O139:H28 (strain E24377A / ETEC): pyrH (A7ZHR1)
- Escherichia coli O157:H7: pyrH (P0A7F1)
- Escherichia coli O1:K1 / APEC: pyrH (A1A7L5)
- Escherichia coli O6:H1 (strain CFT073 / ATCC 700928 / UPEC): pyrH (P0A7F0)
- Escherichia coli O6:K15:H31 (strain 536 / UPEC): pyrH (Q0TLG2)
- Escherichia coli O9:H4 (strain HS): pyrH (A7ZWB7)
- Fervidobacterium nodosum (strain ATCC 35602 / DSM 5306 / Rt17-B1): pyrH (A7HL98)
- Flavobacterium psychrophilum (strain ATCC 49511 / DSM 21280 / CIP 103535 / JIP02/86): pyrH (A6GWS3)
- Francisella tularensis subsp. holarctica (strain FTNF002-00 / FTA): pyrH (A7N9R6)
- Francisella tularensis subsp. holarctica (strain LVS): pyrH (Q2A5I0)
- Francisella tularensis subsp. holarctica (strain OSU18): pyrH (Q0BNT7)
- Francisella tularensis subsp. novicida (strain ATCC 15482 / CCUG 33449 / U112): pyrH (A0Q4H3)
- Francisella tularensis subsp. tularensis (strain FSC 198): pyrH (Q14JD0)
- Francisella tularensis subsp. tularensis (strain SCHU S4 / Schu 4): pyrH (Q5NHX8)
- Francisella tularensis subsp. tularensis (strain WY96-3418): pyrH (A4IZU4)
- Frankia alni (strain DSM 45986 / CECT 9034 / ACN14a): pyrH (Q0RBL9)
- Frankia casuarinae (strain DSM 45818 / CECT 9043 / HFP020203 / CcI3): pyrH (Q2J528)
- Fusobacterium nucleatum subsp. nucleatum (strain ATCC 25586 / DSM 15643 / BCRC 10681 / CIP 101130 / JCM 8532 / KCTC 2640 / LMG 13131 / VPI 4355): pyrH (Q8R6G5)
- Geobacillus kaustophilus (strain HTA426): pyrH (Q5L0K0)
- Geobacillus thermodenitrificans (strain NG80-2): pyrH (A4IMC5)
- Geobacter metallireducens (strain ATCC 53774 / DSM 7210 / GS-15): pyrH (Q39W86)
- Geobacter sulfurreducens (strain ATCC 51573 / DSM 12127 / PCA): pyrH (Q74BW2)
- Gloeobacter violaceus (strain ATCC 29082 / PCC 7421): pyrH (Q7NI44)
- Gluconobacter oxydans (strain 621H) (Gluconobacter suboxydans): pyrH (Q5FPZ5)
- Granulibacter bethesdensis (strain ATCC BAA-1260 / CGDNIH1): pyrH (Q0BTM0)
- Haemophilus ducreyi (strain 35000HP / ATCC 700724): pyrH (Q7VL82)
- Haemophilus influenzae (strain 86-028NP): pyrH (Q4QLM2)
- Haemophilus influenzae (strain ATCC 51907 / DSM 11121 / KW20 / Rd): pyrH (P43890)
- Haemophilus influenzae (strain PittEE): pyrH (A5UD40)
- Haemophilus influenzae (strain PittGG): pyrH (A5UIJ1)
- Hahella chejuensis (strain KCTC 2396): pyrH (Q2SBP9)
- Halalkalibacterium halodurans (strain ATCC BAA-125 / DSM 18197 / FERM 7344 / JCM 9153 / C-125) (Bacillus halodurans): pyrH (Q9KA65)
- Haloarcula marismortui (strain ATCC 43049 / DSM 3752 / JCM 8966 / VKM B-1809) (Halobacterium marismortui): pyrH (Q5UXX3)
- Halobacterium salinarum (strain ATCC 29341 / DSM 671 / R1): pyrH (B0R6V9)
- Halobacterium salinarum (strain ATCC 700922 / JCM 11081 / NRC-1) (Halobacterium halobium): pyrH (Q9HNN8)
- Haloquadratum walsbyi (strain DSM 16790 / HBSQ001): pyrH (Q18DR1)
- Halorhodospira halophila (strain DSM 244 / SL1) (Ectothiorhodospira halophila (strain DSM 244 / SL1)): pyrH (A1WX19)
- Halorubrum lacusprofundi (strain ATCC 49239 / DSM 5036 / JCM 8891 / ACAM 34): pyrH (B9LSL4)
- Helicobacter acinonychis (strain Sheeba): pyrH (Q17Y33)
- Helicobacter hepaticus (strain ATCC 51449 / 3B1): pyrH (Q7VHX9)
- Helicobacter pylori (strain ATCC 700392 / 26695) (Campylobacter pylori): pyrH (P56106)
- Helicobacter pylori (strain HPAG1): pyrH (Q1CT93)
- Helicobacter pylori (strain J99 / ATCC 700824) (Campylobacter pylori J99): pyrH (Q9ZL66)
- Herminiimonas arsenicoxydans: pyrH (A4G4S3)
- Histophilus somni (strain 129Pt) (Haemophilus somnus): pyrH (Q0I378)
- Hydrogenovibrio crunogenus (strain DSM 25203 / XCL-2) (Thiomicrospira crunogena): pyrH (Q31G45)
- Hyperthermus butylicus (strain DSM 5456 / JCM 9403 / PLM1-5): pyrH (A2BLM0)
- Hyphomonas neptunium (strain ATCC 15444): pyrH (Q0C1B9)
- Idiomarina loihiensis (strain ATCC BAA-735 / DSM 15497 / L2-TR): pyrH (Q5QXS2)
- Ignicoccus hospitalis (strain KIN4/I / DSM 18386 / JCM 14125): pyrH (A8AAG3)
- Jannaschia sp. (strain CCS1): pyrH (Q28PI5)
- Janthinobacterium sp. (strain Marseille) (Minibacterium massiliensis): pyrH (A6SZP9)
- Klebsiella pneumoniae subsp. pneumoniae (strain ATCC 700721 / MGH 78578): pyrH (A6T4X3)
- Koribacter versatilis (strain Ellin345): pyrH (Q1IV36)
- Lacticaseibacillus paracasei (strain ATCC 334 / BCRC 17002 / CCUG 31169 / CIP 107868 / KCTC 3260 / NRRL B-441) (Lactobacillus paracasei): pyrH (Q038L4)
- Lactiplantibacillus plantarum (strain ATCC BAA-793 / NCIMB 8826 / WCFS1) (Lactobacillus plantarum): pyrH (Q88VJ6)
- Lactobacillus acidophilus (strain ATCC 700396 / NCK56 / N2 / NCFM): pyrH (Q5FJM5)
- Lactobacillus delbrueckii subsp. bulgaricus (strain ATCC 11842 / DSM 20081 / BCRC 10696 / JCM 1002 / NBRC 13953 / NCIMB 11778 / NCTC 12712 / WDCM 00102 / Lb 14): pyrH (Q1G9N8)
- Lactobacillus delbrueckii subsp. bulgaricus (strain ATCC BAA-365 / Lb-18): pyrH (Q049U4)
- Lactobacillus gasseri (strain ATCC 33323 / DSM 20243 / BCRC 14619 / CIP 102991 / JCM 1131 / KCTC 3163 / NCIMB 11718 / NCTC 13722 / AM63): pyrH (Q044C8)
- Lactobacillus helveticus (strain DPC 4571): pyrH (A8YVR7)
- Lactobacillus johnsonii (strain CNCM I-12250 / La1 / NCC 533): pyrH (Q74IR8)
- Lactococcus lactis subsp. cremoris (strain MG1363): pyrH (Q9Z5K8)
- Lactococcus lactis subsp. cremoris (strain SK11): pyrH (Q02WC4)
- Lactococcus lactis subsp. lactis (strain IL1403) (Streptococcus lactis): pyrH (Q9CE38)
- Latilactobacillus sakei subsp. sakei (strain 23K) (Lactobacillus sakei subsp. sakei): pyrH (Q38W66)
- Lawsonia intracellularis (strain PHE/MN1-00): pyrH (Q1MRD8)
- Legionella pneumophila (strain Corby): pyrH (A5ICK8)
- Legionella pneumophila (strain Lens): pyrH (Q5WVY9)
- Legionella pneumophila (strain Paris): pyrH (Q5X4J9)
- Legionella pneumophila subsp. pneumophila (strain Philadelphia 1 / ATCC 33152 / DSM 7513): pyrH (Q5ZUT0)
- Leifsonia xyli subsp. xyli (strain CTCB07): pyrH (Q6AEV5)
- Leptospira borgpetersenii serovar Hardjo-bovis (strain JB197): pyrH (Q04U70)
- Leptospira borgpetersenii serovar Hardjo-bovis (strain L550): pyrH (Q053N3)
- Leptospira interrogans serogroup Icterohaemorrhagiae serovar Lai (strain 56601): pyrH (Q8F142)
- Leptospira interrogans serogroup Icterohaemorrhagiae serovar copenhageni (strain Fiocruz L1-130): pyrH (Q72U12)
- Leuconostoc mesenteroides subsp. mesenteroides (strain ATCC 8293 / DSM 20343 / BCRC 11652 / CCM 1803 / JCM 6124 / NCDO 523 / NBRC 100496 / NCIMB 8023 / NCTC 12954 / NRRL B-1118 / 37Y): pyrH (Q03WX7)
- Levilactobacillus brevis (strain ATCC 367 / BCRC 12310 / CIP 105137 / JCM 1170 / LMG 11437 / NCIMB 947 / NCTC 947) (Lactobacillus brevis): pyrH (Q03QS3)
- Ligilactobacillus salivarius (strain UCC118) (Lactobacillus salivarius): pyrH (Q1WUG5)
- Limosilactobacillus reuteri (Lactobacillus reuteri): pyrH (Q8VS53)
- Limosilactobacillus reuteri (strain DSM 20016) (Lactobacillus reuteri): pyrH (A5VJC7)
- Listeria innocua serovar 6a (strain ATCC BAA-680 / CLIP 11262): pyrH (P65928)
- Listeria monocytogenes serotype 4b (strain F2365): pyrH (Q720A9)
- Listeria monocytogenes serovar 1/2a (strain ATCC BAA-679 / EGD-e): pyrH (P65927)
- Listeria welshimeri serovar 6b (strain ATCC 35897 / DSM 20650 / CCUG 15529 / CIP 8149 / NCTC 11857 / SLCC 5334 / V8): pyrH (A0AIB4)
- Magnetococcus marinus (strain ATCC BAA-1437 / JCM 17883 / MC-1): pyrH (A0L8Q7)
- Malacoplasma penetrans (strain HF-2) (Mycoplasma penetrans): pyrH (Q8EUG9)
- Mannheimia succiniciproducens (strain KCTC 0769BP / MBEL55E): pyrH (Q65R73)
- Maricaulis maris (strain MCS10) (Caulobacter maris): pyrH (Q0APW3)
- Marinobacter nauticus (strain ATCC 700491 / DSM 11845 / VT8) (Marinobacter aquaeolei): pyrH (A1U3Q2)
- Mesomycoplasma hyopneumoniae (strain 232) (Mycoplasma hyopneumoniae): pyrH (Q600A4)
- Mesomycoplasma hyopneumoniae (strain 7448) (Mycoplasma hyopneumoniae): pyrH (Q4A7I8)
- Mesomycoplasma hyopneumoniae (strain J / ATCC 25934 / NCTC 10110) (Mycoplasma hyopneumoniae): pyrH (Q4A9E9)
- Mesoplasma florum (strain ATCC 33453 / NBRC 100688 / NCTC 11704 / L1) (Acholeplasma florum): pyrH (Q6F0Q9)
- Mesorhizobium japonicum (strain LMG 29417 / CECT 9101 / MAFF 303099) (Mesorhizobium loti (strain MAFF 303099)): pyrH (Q98MB7)
- Metallosphaera sedula (strain ATCC 51363 / DSM 5348 / JCM 9185 / NBRC 15509 / TH2): pyrH (A4YHL6)
- Methanobrevibacter smithii (strain ATCC 35061 / DSM 861 / OCM 144 / PS): pyrH (A5UK92)
- Methanocaldococcus jannaschii (strain ATCC 43067 / DSM 2661 / JAL-1 / JCM 10045 / NBRC 100440) (Methanococcus jannaschii): pyrH (Q58656)
- Methanocella arvoryzae (strain DSM 22066 / NBRC 105507 / MRE50): pyrH (Q0W3K6)
- Methanococcoides burtonii (strain DSM 6242 / NBRC 107633 / OCM 468 / ACE-M): pyrH (Q12VQ2)
- Methanococcus aeolicus (strain ATCC BAA-1280 / DSM 17508 / OCM 812 / Nankai-3): pyrH (A6UV05)
- Methanococcus maripaludis (strain C5 / ATCC BAA-1333): pyrH (A4FZB7)
- Methanococcus maripaludis (strain C6 / ATCC BAA-1332): pyrH (A9A6R4)
- Methanococcus maripaludis (strain C7 / ATCC BAA-1331): pyrH (A6VJ20)
- Methanococcus maripaludis (strain DSM 14266 / JCM 13030 / NBRC 101832 / S2 / LL): pyrH (Q6M086)
- Methanococcus vannielii (strain ATCC 35089 / DSM 1224 / JCM 13029 / OCM 148 / SB): pyrH (A6URZ7)
- Methanocorpusculum labreanum (strain ATCC 43576 / DSM 4855 / Z): pyrH (A2SS66)
- Methanoculleus marisnigri (strain ATCC 35101 / DSM 1498 / JR1): pyrH (A3CUB9)
- Methanopyrus kandleri (strain AV19 / DSM 6324 / JCM 9639 / NBRC 100938): pyrH (Q8TXB4)
- Methanoregula boonei (strain DSM 21154 / JCM 14090 / 6A8): pyrH (A7I6B7)
- Methanosarcina acetivorans (strain ATCC 35395 / DSM 2834 / JCM 12185 / C2A): pyrH (Q8TTQ4)
- Methanosarcina barkeri (strain Fusaro / DSM 804): pyrH (Q46EC7)
- Methanosarcina mazei (strain ATCC BAA-159 / DSM 3647 / Goe1 / Go1 / JCM 11833 / OCM 88) (Methanosarcina frisia): pyrH (P59010)
